fuscoatroside biosynthetic gene cluster (FunBGCs FBGC00727)

Organism: Humicola fuscoatra NRRL 22980
Core enzymes: TC (SHC/OSC)

Genes, in cluster order
- fsoB (XAF84282.1): cytochrome P450 monooxygenase FsoB
- fsoC (XAF84277.1): glucose-methanol-choline family oxidoreductase FsoC
- fsoA (XAF84278.1): terpene cyclase-glycosyltransferase FsoA
- fsoD (XAF84279.1): cytochrome P450 monooxygenase FsoD
- fsoE (XAF84280.1): cytochrome P450 monooxygenase FsoE
- fsoF (XAF84281.1): acetyltransferase FsoF

References: PMID 38654452, doi:10.1021/jacs.4c02415